alpha-conotoxin MII
Homo sapiens, Comparative Toxicogenomics Database, MeSH C098872

Interactions in context:
- alpha-conotoxin MII inhibits the reaction [Nicotine results in increased expression of CHRNA5 mRNA] (PMID 18450646)
- alpha-conotoxin MII inhibits the reaction [Nicotine results in increased expression of CHRNA5 protein] (PMID 18450646)
- alpha-conotoxin MII inhibits the reaction [Tobacco Smoke Pollution results in increased expression of CHRNA5 mRNA] (PMID 18450646)
- alpha-conotoxin MII inhibits the reaction [Tobacco Smoke Pollution results in increased expression of CHRNA5 protein] (PMID 18450646)
- alpha-conotoxin MII inhibits the reaction [[5-iodo-3-(2-azetidinylmethoxy)pyridine binds to and results in increased activity of CHRNB2 protein] which results in decreased uptake of Calcium] (PMID 21715663)
